Reaction: ATP + Hydrogencarbonate + Propanoyl-CoA <-> ADP + Phosphate + 2-Methylmalonyl-CoA (SABIO-RK)

Mycobacterium tuberculosis: biotin carboxylase (EC 2.1.3 6.3.4.14), accA3 (P96890), accD4 (O53578), accD5 (P9WQH7), accE5 (P96886). Source: Functional reconstitution of the Mycobacterium tuberculosis long- chain acyl-CoA carboxylase from multiple acyl-CoA subunits (PMID 28222482).
  - Hydrogencarbonate + ATP + Propanoyl-CoA => ADP + 2-Methylmalonyl-CoA + Phosphate; cofactor Biotin, Mg2+; rate law Michaelis-Menten; recombinant; 25 °C; concentration(ATP) 0.003 M, Vmax 8.333e-06 ± 6.5e-07 mol s^-1 g^-1, concentration(Propanoyl-CoA) 1e-06 to 0.001 M, concentration(Mg2+) 0.008 M, Km(Propanoyl-CoA) 0.000156 ± 2.2e-05 M, concentration(unknown compound) 4e-07 M, concentration(Biotin) 0.06 M, kcat/Km(Propanoyl-CoA) 3205 M^-1 s^-1
  - Propanoyl-CoA + Hydrogencarbonate + ATP => ADP + 2-Methylmalonyl-CoA + Phosphate; inhibited by D5-6; cofactor Biotin, Mg2+